Erbb3 (MGI:MGI:95411)
Organism: Mus musculus
Type: Gene Ontology causal activity model

Annotated activities:
- Erbb3 acts causally upstream of or within cell surface receptor protein tyrosine kinase signaling pathway [GO_REF:0000008]
- Erbb3 acts causally upstream of or within positive regulation of gene expression [PMID 24364879]
- Erbb3 acts causally upstream of or within endocardial cushion development (results in development of endocardial cushion) [PMID 9362461]
- Erbb3 acts causally upstream of or within positive regulation of cardiac muscle tissue development [PMID 24364879]
- Erbb3 acts causally upstream of or within positive regulation of calcineurin-NFAT signaling cascade (occurs in Schwann cell; occurs in dorsal root ganglion) [PMID 19179536]
- Erbb3 acts causally upstream of or within peripheral nervous system development [PMID 9362461]
- Erbb3 acts causally upstream of or within Schwann cell differentiation (occurs in nervous system; results in acquisition of features of myelinating Schwann cell) [PMID 9338783]
- Erbb3 acts causally upstream of or within negative regulation of neuron apoptotic process (occurs in dorsal root ganglion) [PMID 9338783]
- Erbb3 acts causally upstream of or within negative regulation of neuron apoptotic process (occurs in ventral grey horn) [PMID 9338783]
- Erbb3 acts causally upstream of or within cranial nerve development (results in development of cranial ganglion) [PMID 9338783]
- Erbb3 has not protein tyrosine kinase activity [GO_REF:0000008]
Other statements:
- Erbb3 (located in apical plasma membrane (part of early embryonic cell (metazoa); part of trophectoderm)) [PMID 15306553]
- Erbb3 (located in lateral plasma membrane (part of trophectoderm; part of early embryonic cell (metazoa))) [PMID 15306553]
- Erbb3 (part of signaling receptor complex) [PMID 23382219]